ACETYLNEURAMINYL-23-BETA-D-GALACTOSYL-ET (cpd22232) in ModelSEED biochemistry

formula C56H95N3O31R, charge -1; SMILES *C(=O)N[C@@H](CO[C@@H]1O[C@H](CO)[C@@H](O[C@@H]2O[C@H](CO)[C@H](O)[C@H](O[C@@H]3O[C@H](CO)[C@@H](O[C@@H]4O[C@H](CO)[C@H](O)[C@H](O[C@]5(C(=O)[O-])C[C@H](O)[C@@H](NC(C)=O)[C@H]([C@H](O)[C@H](O)CO)O5)[C@H]4O)[C@H](O)[C@H]3NC(C)=O)[C@H]2O)[C@H](O)[C@H]1O)[C@H](O)/C=C/CCCCCCCCCCCCC

Synonyms: IV3Neu5Ac-nLc4Cer; a alpha-N-acetylneuraminyl-(2->3)-beta-D-galactosyl-(1->4)-N-acetyl-beta-D-glucosaminyl-(1->3)-beta-D-galactosyl-(1->4)-beta-D-glucosyl-(1HARR:1)-ceramide; a alphaNeuAc-(2->3)-betaGal-(1->4)-betaGlucNAc-(1->3)-betaGal-(1->4)-betaGlc-ceramide; a ganglioside LM1; a sialosylneolactotetraosylceramide; a sialosylparagloboside (ambiguous)

MetaCyc ACETYLNEURAMINYL-23-BETA-D-GALACTOSYL-ET

Formed in:
- CMP-N-acetylneuraminate + Lactotetraosylceramides <=> CMP + H+ + ACETYLNEURAMINYL-23-BETA-D-GALACTOSYL-ET (rxn17629, EC 2.4.99.10)
- CMP-N-acetylneuraminate + D-Galactosyl-1,4-N-acetyl-beta-D-glucosaminyl-1,3-beta-D-galactosyl- 1,4-beta-D-glucosylceramide <=> CMP + H+ + ACETYLNEURAMINYL-23-BETA-D-GALACTOSYL-ET (rxn37931, EC 2.4.99.10)